cyclo-Arg-Leu biosynthetic gene cluster (FunBGCs FBGC00658)

Organism: Penicillium shearii BP6263
Core enzymes: RCDPS

Genes, in cluster order
- eshA (UZP48212.1): arginine-containing cyclodipeptide synthase EshA

References: PMID 36702957, doi:10.1038/s41589-022-01246-6